Pathway figure: Lipodystrophies: Disorders of adipose tissue biology
Paper: Lipodystrophies: Disorders of adipose tissue biology. Abhimanyu Garg, et al. Biochim Biophys Acta. ;1791(6):507-513. PMC2693450, Fig. 3
Automatic matches of the figure's words to Homo sapiens gene names (unchecked): LPA, CDA, TG, AGPAT2

Caption: Panel A shows the progressive formation of lipid droplet (LD) at the endoplasmic reticulum in normal cells. Shown also are the enzymes involved in the synthesis of triglycerides, although it is unclear if all the enzymes of the pathway are present at the LD. The small LDs in adipocytes fuse to form one or more large LDs. Shown also are proteins of PAT class which decorate the LD surface. Panel B shows the reduced triglyceride synthesis due to deficiency of one of the key enzymes, AGPAT2 in patients with congenital generalized lipodystrophy, type 1. Fusion of LDs may still occur, but at considerably reduced rate. It is likely that the LDs may be totally devoid of TG (shown in white) or minimal TG synthesis may occur utilizing other AGPAT isoforms. Other possibilities (not shown) are that LDs may not form due to lack of synthesis of LD surface glycerophospholipids or there may be total lack of adipocyte development due to lack of phospholipid synthesis required for formation of cell membrane and other organelles. In panel C, where the cells lack expression of seipin as happens in patients with congenital lipodystrophy, type 2, fusion of LDs may not occur, however, synthesis of triglyceride may still continue resulting in several small LDs instead of one or more large LDs.
